Organism: Colwellia psychrerythraea 34H
Source: RegPrecise 3
Regulator type: Transcription factor
Regulation mode: repressor
Size: 5 genes in 2 operons
Method: comparative genomics reconstruction; positions are relative to the first gene's start codon

Regulated operons:
- nrdG-nrdD. Sites: ACACTATATATTGTGC at -125 (score 5.6); ATACTATATATTGTGC at -51 (score 5.3). Genes: nrdG (CPS_0093): Ribonucleotide reductase of class III (anaerobic), activating protein (EC 1.97.1.4); nrdD (CPS_0092): Ribonucleotide reductase of class III (anaerobic), large subunit (EC 1.17.4.2).
- nrdA-nrdB-yfaE. Sites: CCTCACTATCTTGTGT at -189 (score 5.1); ACCCTAGATATTGTGC at -158 (score 5.1). Genes: nrdA (CPS_2328): Ribonucleotide reductase of class Ia (aerobic), alpha subunit (EC 1.17.4.1); nrdB (CPS_2327): Ribonucleotide reductase of class Ia (aerobic), beta subunit (EC 1.17.4.1); yfaE (CPS_2326): Ferredoxin.

Regulon: NrdR regulon
Biological process: Deoxyribonucleotide biosynthesis
Effector: Deoxyribonucleotides
Regulator family: NrdR
Regulator locus tag: CPS_0729
Regulog: NrdR - Alteromonadales
